An enzyme class
Reactions measured:
- 2 Oxidized plastocyanin + Plastoquinol-1 <-> 2 Reduced plastocyanin + Plastoquinone

EC 1.10.99.1, plastoquinol---plastocyanin reductase (SABIO-RK enzyme)
Other names: plastoquinol:oxidized-plastocyanin oxidoreductase; plastoquinol/plastocyanin oxidoreductase; cytochrome b6/f complex; cytochrome b6/ complex
Class: Oxidoreductases > Acting on diphenols and related substances as donors > With other acceptors